Regulon: HypR regulon
Organism: Psychromonas ingrahamii 37
Source: RegPrecise 3
Regulator type: Transcription factor
Regulation mode: activator (repressor)
Size: 3 genes in 2 operons
Method: comparative genomics reconstruction; positions are relative to the first gene's start codon
Biological process: Proline and 4-hydrohyproline utilization
Effector: Proline; 4-hydroxyproline
Regulator family: GntR/Others
Regulator locus tag: Ping_2118
Regulog: HypR - Psychromonadaceae/Aeromonadales

Regulated operons:
- hypR. Site: ATTGGATCCAAT at -107 (score 4.3). Genes: hypR (Ping_2118): Predicted regulator for proline and hydrohyproline utilization, GntR family.
- hypY-hypS. Site: ATTGGATCCAAT at -84 (score 4.3). Genes: hypY (Ping_2117): Proline racemase /4-hydroxyproline epimerase (EC 5.1.1.8); hypS (Ping_2116): Putative L-lactate/Malate dehydrogenase.
